# BglR2 regulon

Organism: Listeria welshimeri serovar 6b str. SLCC5334
Source: RegPrecise 3
Regulator type: Transcription factor
Regulation mode: repressor
Size: 4 genes in 4 operons
Method: comparative genomics reconstruction; positions are relative to the first gene's start codon

Regulated operons:
Operon bglH1
  Site: CTATGTAATGCATTACATAT at -66 (score 6.6)
  bglH1 (lwe0018): Aryl-phospho-beta-D-glucosidase (EC 3.2.1.86)
Operon licH
  Site: ACCTGTAATGCATTACATGA at -77 (score 6.8)
  licH (lwe0496): 6-phospho-beta-glucosidase (EC 3.2.1.86)
Operon bglR2
  Site: TCATGTAATGCATTACAGGT at -114 (score 6.8)
  bglR2 (lwe0495): Transcriptional regulator for beta-glucoside utilization, LacI family
Operon bglH2
  Site: ACCTGTAATGCATTACATAG at -66 (score 6.7)
  bglH2 (lwe0230): Aryl-phospho-beta-D-glucosidase (EC 3.2.1.86)

Biological process: Beta-glucosides utilization
Effector: Beta-glucoside-6-phosphate
Regulator family: LacI
Regulator locus tag: lwe0495
Regulog: BglR2 - Listeriaceae
